protein Pupylation and dePupylation (MetaCyc pathway; reactions matched in BKMS-react)

- Pup amidohydrolase (EC 3.5.1.119): [prokaryotic ubiquitin-like protein] C-terminal L-glutamine + H2O = [prokaryotic ubiquitin-like protein] C-terminal L-glutamate + ammonium + H+
   note: natural substrates, protein
   ids: MetaCyc RXN-16706
- prokaryotic ubiquitin-like protein ligase (EC 6.3.1.19): ATP + [prokaryotic ubiquitin-like protein] C-terminal L-glutamate + [protein]-L-lysine = ADP + phosphate + N6-([prokaryotic ubiquitin-like protein]-gamma-L-glutamyl)-[protein]-L-lysine + H+
   note: natural substrates, protein
   ids: MetaCyc RXN-16707
-  (EC 3.4.99.M1): N6-([prokaryotic ubiquitin-like protein]-gamma-L-glutamyl)-[protein]-L-lysine + H2O = [prokaryotic ubiquitin-like protein] C-terminal L-glutamate + [protein]-L-lysine
   note: natural substrates, protein
   ids: MetaCyc RXN-16708
Gene names in square brackets are Swiss-Prot proteins with that EC number.